Curated chemical-gene interactions, Comparative Toxicogenomics Database
Organism: Salmo salar

The compound results in increased expression of mRNA:
- PUM3 (PMID 21767471)

Interactions in context:
- [2,2',4,4'-tetrabromodiphenyl ether co-treated with the compound co-treated with hexabromodiphenyl ether 154] results in increased expression of CYP1A mRNA (PMID 21767471)
- [2,2',4,4'-tetrabromodiphenyl ether co-treated with the compound co-treated with hexabromodiphenyl ether 154] results in decreased expression of ENO1A mRNA (PMID 21767471)
- [2,2',4,4'-tetrabromodiphenyl ether co-treated with the compound co-treated with hexabromodiphenyl ether 154] results in increased expression of SERPINB6 mRNA (PMID 21767471)
- [2,2',4,4'-tetrabromodiphenyl ether co-treated with the compound co-treated with hexabromodiphenyl ether 154] results in increased expression of TNNI1 mRNA (PMID 21767471)

Compound: hexabrominated diphenyl ether 153 (MeSH C517828)
